acyl-[acyl-carrier-protein] desaturase (EC 1.14.19.2): catalytic mechanism

Delta-9 stearoyl-acyl carrier protein desaturase (delta-9 desaturase) is a plastid-localised non-membrane-bound soluble desaturase that introduces the first double bond into saturated fatty acids, resulting in the corresponding mono-unsaturated fatty acids.
Reference protein: Stearoyl-[acyl-carrier-protein] 9-desaturase, chloroplastic,  (P22337) of Ricinus communis (Castor bean)
Reaction: dioxygen (CHEBI:15379) + 2 hydron (CHEBI:15378) + O-(S-octadecanoylpantetheine-4'-phosphoryl)serine(1-) residue (CHEBI:78495) + 2 di-mu-sulfido-diiron(1+) (CHEBI:33738) => 2 water (CHEBI:15377) + O-(S-oleoylpantetheine-4'-phosphoryl)serine(1-) residue (CHEBI:78783) + 2 di-mu-sulfido-diiron(2+) (CHEBI:33737)

Catalytic residues:
- Glu229 (Glu196 in PDB 1afr chain A, CATH 1.10.620.20): metal ligand
- Glu262 (Glu229 in PDB 1afr chain A, CATH 1.10.620.20): metal ligand
- Trp95 (Trp62 in PDB 1afr chain A, CATH 1.10.620.20): hydrogen bond donor, single electron acceptor, single electron donor, single electron relay
- His179 (His146 in PDB 1afr chain A, CATH 1.10.620.20): hydrogen bond donor, metal ligand, single electron acceptor, single electron donor, single electron relay
- Thr232 (Thr199 in PDB 1afr chain A, CATH 1.10.620.20): electrostatic stabiliser, hydrogen bond donor
- Asp261 (Asp228 in PDB 1afr chain A, CATH 1.10.620.20): hydrogen bond acceptor, single electron acceptor, single electron donor, single electron relay
- His265 (His232 in PDB 1afr chain A, CATH 1.10.620.20): metal ligand
- Glu138 (Glu105 in PDB 1afr chain A, CATH 1.10.620.20): metal ligand
- Glu176 (Glu143 in PDB 1afr chain A, CATH 1.10.620.20): metal ligand

Mechanism proposal 1 (rating 3 of 3): An electron transport chain carries an electron from ferredoxin to one of the iron centres via several residues. A second electron is then carried to the second iron centre. Several redox reactions take place involving oxygen, water and the iron centres, which result in deprotonation of the substrate and formation of a double bond. There are two possible paths for the electron transport chain - the one described here has been chosen because of its analogy to what has been suggested for E. coli ribonucleotide reductase protein R2.
Step 1. Ferredoxin donates a single electron, through Trp62, Asp228 and His146, to one of the Fe(III) centres.
Step 2. Ferredoxin donates a second single electron, through Trp62, Asp228 and His146, to the second Fe(III) centre, which initiates the loss of the bridging O2- ion. This oxygen atom is displaced by dioxygen.
Step 3. Water coordinates to one of the Fe(II) centres, which causes the centre to donate a single electron to the dioxide molecule, initiating the first of two homolytic additions of the dioxygen molecule to both Fe(II) centres and the second Fe(II) centre also donates a single electron to the dioxygen bridge.
Step 4. Both Fe(III) centres donate a single electron to the bridging dioxygen, cleaving the O-O bond and initiating one of the oxygen atoms to deprotonates the bound water and regenerating the oxo-bridge.
Step 5. The hydroxide on the first Fe(IV) centre deprotonates the stearoyl-[acyl-carrier protein] substrate, initiating the elimination of a hydride ion, which attacks the second Fe(IV) bound hydroxide. The excess electrons are donated singly to both Fe(IV) centres, regenerating the enzyme.
Chemical components: coordination, intermediate collapse, elimination (not covered by the Ingold mechanisms), intermediate terminated, electron transfer, cofactor used, hydrogen transfer, heterolysis, bimolecular elimination, decoordination from a metal ion, intermediate formation, proton transfer, bimolecular homolytic addition, colligation, native state of cofactor regenerated, overall product formed, bimolecular nucleophilic substitution, hydride transfer, coordination to a metal ion, electron relay, overall reactant used, native state of enzyme regenerated
References: Reactions of the Diiron Enzyme Stearoyl-Acyl Carrier Protein Desaturase (PMID:15260504); Structure and Function of the Escherichia coli Ribonucleotide Reductase Protein R2 (PMID:8331655); Crystal structure of delta9 stearoyl-acyl carrier protein desaturase from castor seed and its relationship to other di-iron proteins. (PMID:8861937); A single mutation in the castor Delta9-18:0-desaturase changes reaction partitioning from desaturation to oxidase chemistry. (PMID:17088542); Remote control of regioselectivity in acyl-acyl carrier protein-desaturases. (PMID:21930947); Half-of-the-Sites Reactivity of the Castor Δ9-18:0-Acyl Carrier Protein Desaturase. (PMID:26224800); Azide and acetate complexes plus two iron-depleted crystal structures of the di-iron enzyme delta9 stearoyl-acyl carrier protein desaturase. Implications for oxygen activation and catalytic intermediates. (PMID:12704186)
